A drug

Properties:
* Formula: C13H21N5O4. C6H5NO2
* Exact mass: 434.1914
* Mol weight: 434.45

Efficacy:
* Vasodilator (peripheral)

Class:
* Respiratory system agent
* DG01616  Xanthine derivative
* DG01614  Xanthine-type vasodilator

The drug described above: Xanthinol niacinate (USAN)
KEGG drug D06334
Also called: Xantinol nicotinate; Complamin (TN)

Classification:
* Anatomical Therapeutic Chemical (ATC) classification > C CARDIOVASCULAR SYSTEM > C04 PERIPHERAL VASODILATORS > C04A PERIPHERAL VASODILATORS > C04AD Purine derivatives > C04AD02 Xantinol nicotinate
* Drug groups > Respiratory system agent > DG01616  Xanthine derivative > DG01614  Xanthine-type vasodilator

Comment:
* Xanthine derivative
* ATC code: C04AD02

Cross-references:
* CAS: 437-74-1
* PubChem: 47207991
* LigandBox: D06334
* J-GLOBAL: J260.427B
